Purine and pyrimidine metabolism in Lactococcus lactis
Subsystem of Koduru2022 - Lactococcus lactis subsp. cremoris MG1363 (BioModels MODEL2210190011), a genome-scale metabolic model of Lactococcus lactis. It holds 118 reactions and 68 genes.

1. adenylate kinase (ADK1), EC 2.7.4.3
   AMP + ATP <=> 2 ADP  (cytosol)
   Genes: COBRAProtein42

2. adenylate kinase Inorganic triphosphate (ADK2), EC 2.7.4.3
   AMP + Inorganic_triphosphate <=> ADP + Diphosphate  (cytosol)
   Genes: COBRAProtein42

3. carbamoyl phosphate synthase glutamine hydrolysing (CBPS), EC 6.3.5.5
   2 ATP + L_Glutamine + H2O + Bicarbonate => 2 ADP + Carbamoyl_phosphate + L_Glutamate + 2 H + Phosphate  (cytosol)
   Genes: COBRAProtein121 and COBRAProtein122

4. carbamoyl-phosphate synthase (CBPS2), EC 6.3.5.5
   2 ATP + Bicarbonate + Ammonia => 2 ADP + Carbamoyl_phosphate + H + Phosphate  (cytosol)
   Genes: COBRAProtein121 and COBRAProtein122

5. Cytosine deaminase (CSND), EC 3.5.4.1
   Cytosine + H2O + H => Ammonium + Uracil  (cytosol)
   Genes: COBRAProtein38

6. purine nucleoside phosphatase deoxyuridine (DURIPP), EC 2.4.2.1
   Deoxyuridine + Phosphate <=> 2 Deoxy D ribose 1 phosphate + Uracil  (cytosol)
   Genes: COBRAProtein203

7. phosphopentomutase deoxyribose (PPM2), EC 5.4.2.7
   2 Deoxy D ribose 1 phosphate <=> 2 Deoxy D ribose 5 phosphate  (cytosol)
   Genes: COBRAProtein456

8. purine nucleoside phosphorylase Deoxyadenosine (PUNP2), EC 2.4.2.1
   Deoxyadenosine + Phosphate <=> 2 Deoxy D ribose 1 phosphate + Adenine  (cytosol)
   Genes: COBRAProtein486

9. purine nucleoside phosphorylase Deoxyguanosine (PUNP4), EC 2.4.2.1
   Deoxyguanosine + Phosphate <=> 2 Deoxy D ribose 1 phosphate + Guanine  (cytosol)
   Genes: COBRAProtein486

10. purine nucleoside phosphorylase Deoxyinosine (PUNP6), EC 2.4.2.1
   Deoxyinosine + Phosphate <=> 2 Deoxy D ribose 1 phosphate + Hypoxanthine  (cytosol)
   Genes: COBRAProtein486

11. thymidine phosphorylase (TMDPP), EC 2.4.2.4
   Phosphate + Thymidine <=> 2 Deoxy D ribose 1 phosphate + Thymine  (cytosol)
   Genes: COBRAProtein488

12. hypoxanthine phosphoribosyltransferase Hypoxanthine (HXPRT), EC 2.4.2.8
   Hypoxanthine + 5 Phospho alpha D ribose 1 diphosphate => IMP + Diphosphate  (cytosol)
   Genes: COBRAProtein294 or COBRAProtein293

13. adenylosuccinate synthetase (ADSS), EC 6.3.4.4
   L_Aspartate + GTP + IMP => N6 1 2 Dicarboxyethyl AMP + GDP + 2 H + Phosphate  (cytosol)
   Genes: COBRAProtein48

14. adenylosuccinate lyase (ADSL1), EC 4.3.2.2
   N6 1 2 Dicarboxyethyl AMP => AMP + Fumarate  (cytosol)
   Genes: COBRAProtein47

15. (S)-dihydroorotate:fumarate oxidoreductase (DHORFOR_S), EC 1.3.98.1
   (S)-Dihydroorotate + Fumarate <=> Orotate + Succinate  (cytosol)
   Genes: COBRAProtein188 and COBRAProtein189

16. dihydoorotic acid dehydrogenase (DHORD), EC 1.3.3.1
   (S)-Dihydroorotate + O2 <=> Hydrogen_peroxide + Orotate  (cytosol)
   Genes: (COBRAProtein188 and COBRAProtein189) or COBRAProtein187 or COBRAProtein186

17. orotate phosphoribosyltransferase (ORPT), EC 2.4.2.10
   Orotidine 5 phosphate + Diphosphate <=> Orotate + 5 Phospho alpha D ribose 1 diphosphate  (cytosol)
   Genes: COBRAProtein405

18. dihydoorotic acid dehydrogenase (NAD) (DHORD6), EC 1.3.1.14
   (S)-Dihydroorotate + NAD+ <=> H + Nicotinamide adenine dinucleotide reduced + Orotate  (cytosol)
   Genes: COBRAProtein189

19. adenine phosphoribosyltransferase (ADPT), EC 2.4.2.7
   Adenine + 5 Phospho alpha D ribose 1 diphosphate => AMP + Diphosphate  (cytosol)
   Genes: COBRAProtein46

20. glutamine phosphoribosyldiphosphate amidotransferase (GLUPRT), EC 2.4.2.14
   L_Glutamine + H2O + 5 Phospho alpha D ribose 1 diphosphate => L_Glutamate + Diphosphate + 5 Phospho beta D ribosylamine  (cytosol)
   Genes: COBRAProtein269

21. phosphoribosylglycinamide synthetase (PRAGS), EC 6.3.4.13
   ATP + Glycine + 5 Phospho beta D ribosylamine => ADP + N1 5 Phospho D ribosyl glycinamide + H + Phosphate  (cytosol)
   Genes: COBRAProtein460

22. guanine phosphoribosyltransferase (GUAPRT), EC 2.4.2.8
   Guanine + 5 Phospho alpha D ribose 1 diphosphate => GMP + Diphosphate  (cytosol)
   Genes: COBRAProtein294 or COBRAProtein293

23. guanylate kinase GMPATP (GK1), EC 2.7.4.8
   ATP + GMP <=> ADP + GDP  (cytosol)
   Genes: COBRAProtein254

24. guanylate kinase GMPdATP (GK2), EC 2.7.4.8
   dATP + GMP <=> dADP + GDP  (cytosol)
   Genes: COBRAProtein254

25. deoxyadenylate kinase (DADK), EC 2.7.4.11
   ATP + dAMP <=> ADP + dADP  (cytosol)
   Genes: COBRAProtein42

26. dATP uridine 5 phosphotransferase (URIK5)
   dATP + Uridine <=> dADP + H + UMP  (cytosol)
   Genes: COBRAProtein39

27. uridylate kinase UMP (URIDK1), EC 2.7.4.9
   ATP + UMP => ADP + UDP  (cytosol)
   Genes: COBRAProtein564

28. 5'-nucleotidase (UMP) (NTD2), EC 3.1.3.5
   H2O + UMP => Phosphate + Uridine  (cytosol)
   Genes: COBRAProtein572 or COBRAProtein573

29. pyrimidine nucleoside phosphorylase uracil (PYNP2)
   Phosphate + Uridine <=> alpha D Ribose 1 phosphate + Uracil  (cytosol)
   Genes: COBRAProtein203

30. purine nucleoside phosphorylase Adenosine (PUNP1), EC 2.4.2.1
   Adenosine + Phosphate <=> Adenine + alpha D Ribose 1 phosphate  (cytosol)
   Genes: COBRAProtein486

31. purine nucleoside phosphorylase Guanosine (PUNP3), EC 2.4.2.1
   Guanosine + Phosphate <=> Guanine + alpha D Ribose 1 phosphate  (cytosol)
   Genes: COBRAProtein486

32. purine nucleoside phosphorylase Inosine (PUNP5), EC 2.4.2.1
   Inosine + Phosphate <=> Hypoxanthine + alpha D Ribose 1 phosphate  (cytosol)
   Genes: COBRAProtein486

33. purine nucleoside phosphorylase Xanthosine (PUNP7), EC 2.4.2.1
   Phosphate + Xanthosine <=> alpha D Ribose 1 phosphate + Xanthine  (cytosol)
   Genes: COBRAProtein486

34. pyrimidine nucleoside phosphorylase cytosine (PYNP1), EC 2.4.2.2
   Cytosine + alpha D Ribose 1 phosphate <=> Cytidine + Phosphate  (cytosol)
   Genes: COBRAProtein488

35. cytidine deaminase (CYTD), EC 3.5.4.5
   Cytidine + H2O + H => Ammonium + Uridine  (cytosol)
   Genes: COBRAProtein153

36. uridine kinase ATPUridine (URIK1), EC 2.7.1.48
   ATP + Uridine => ADP + H + UMP  (cytosol)
   Genes: COBRAProtein39

37. UTP uridine 5 phosphotransferase (URIK4)
   Uridine + UTP <=> H + UDP + UMP  (cytosol)
   Genes: COBRAProtein39

38. dTTP uridine 5 phosphotransferase (URIK6)
   dTTP + Uridine <=> dTDP + H + UMP  (cytosol)
   Genes: COBRAProtein39

39. dTMP kinase (DTMPK), EC 2.7.4.9
   ATP + dTMP <=> ADP + dTDP  (cytosol)
   Genes: COBRAProtein201

40. nucleoside diphosphate kinase ATPdTDP (NDPK4), EC 2.7.4.6
   ATP + dTDP <=> ADP + dTTP  (cytosol)

41. Nucleoside triphosphate pyrophosphorylase (dttp) (NTPP7), EC 3.6.1.19
   dTTP + H2O => dTMP + H + Diphosphate  (cytosol)
   Genes: COBRAProtein608 or COBRAProtein606 or COBRAProtein607

42. thymidylate synthase (TMDS), EC 2.1.1.45
   dUMP + 5 10 Methylenetetrahydrofolate <=> 7 8 Dihydrofolate + dTMP  (cytosol)
   Genes: COBRAProtein528

43. 5'-nucleotidase (dTMP) (NTD5), EC 3.1.3.5
   dTMP + H2O => Phosphate + Thymidine  (cytosol)
   Genes: COBRAProtein572 or COBRAProtein573

44. thymidine kinase ATPthymidine (TMDK1), EC 2.7.1.21
   ATP + Thymidine => ADP + dTMP + H  (cytosol)
   Genes: COBRAProtein202

45. thymidine kinase GTPThymidine (TMDK2), EC 2.7.1.21
   GTP + Thymidine => dTMP + GDP + H  (cytosol)
   Genes: COBRAProtein202

46. dCTP uridine 5 phosphotransferase (URIK7)
   dCTP + Uridine <=> dCDP + H + UMP  (cytosol)
   Genes: COBRAProtein39

47. cytidylate kinase dCMP (CYTK2), EC 2.7.4.14
   ATP + dCMP <=> ADP + dCDP  (cytosol)
   Genes: COBRAProtein154

48. dUTP uridine 5 phosphotransferase (URIK8)
   dUTP + Uridine <=> dUDP + H + UMP  (cytosol)
   Genes: COBRAProtein39

49. dGTP uridine 5 phosphotransferase (URIK9)
   dGTP + Uridine <=> dGDP + H + UMP  (cytosol)
   Genes: COBRAProtein39

50. uridine kinase GTPUridine (URIK2), EC 2.7.1.48
   GTP + Uridine => GDP + H + UMP  (cytosol)
   Genes: COBRAProtein39

51. uridine kinase ITPUridine (URIK3), EC 2.7.1.48
   ITP + Uridine => H + IDP + UMP  (cytosol)
   Genes: COBRAProtein39

52. pyrimidine nucleosidase (uridine) (PYRNS1), EC 3.2.2.8
   H2O + Uridine => D-Ribose + Uracil  (cytosol)
   Genes: COBRAProtein643

53. uracil phosphoribosyltransferase (UPPRT), EC 2.4.2.9
   5 Phospho alpha D ribose 1 diphosphate + Uracil => Diphosphate + UMP  (cytosol)
   Genes: COBRAProtein562 or COBRAProtein561

54. cytidine kinase ATP (CYTDK1), EC 2.7.1.48
   ATP + Cytidine => ADP + CMP + H  (cytosol)
   Genes: COBRAProtein39

55. cytidine kinase GTP (CYTDK2), EC 2.7.1.48
   Cytidine + GTP => CMP + GDP + H  (cytosol)
   Genes: COBRAProtein39

56. cytidine kinase ITP (CYTDK3), EC 2.7.1.48
   Cytidine + ITP => CMP + H + IDP  (cytosol)
   Genes: COBRAProtein39

57. xanthine phosphoribosyltransferase (XPPT), EC 2.4.2.22
   5 Phospho alpha D ribose 1 diphosphate + Xanthine => Diphosphate + Xanthosine 5 phosphate  (cytosol)
   Genes: COBRAProtein567

58. GMP synthase glutamine hydrolysing (GMPS2), EC 6.3.5.2
   ATP + L_Glutamine + H2O + Xanthosine 5 phosphate => AMP + L_Glutamate + GMP + 2 H + Diphosphate  (cytosol)
   Genes: COBRAProtein285

59. GMP reductase (GMPR), EC 1.7.1.7
   GMP + 2 H + Nicotinamide adenine dinucleotide phosphate reduced => IMP + NADP+ + Ammonium  (cytosol)
   Genes: COBRAProtein284

60. IMP cyclohydrolase (IMPC), EC 3.5.4.10
   H2O + IMP <=> 5 Formamido 1 5 phospho D ribosyl imidazole 4 carboxamide  (cytosol)
   Genes: COBRAProtein59

61. IMP dehydrogenase (IMPD), EC 1.1.1.205
   H2O + IMP + NAD+ => H + Nicotinamide adenine dinucleotide reduced + Xanthosine 5 phosphate  (cytosol)
   Genes: COBRAProtein330

62. 5'-nucleotidase (XMP) (NTD10), EC 3.1.3.5
   H2O + Xanthosine 5 phosphate => Phosphate + Xanthosine  (cytosol)
   Genes: COBRAProtein572 or COBRAProtein573

63. 5'-nucleotidase (IMP) (NTD11), EC 3.1.3.5
   H2O + IMP => Inosine + Phosphate  (cytosol)
   Genes: COBRAProtein572 or COBRAProtein573

64. 5'-nucleotidase (GMP) (NTD9), EC 3.1.3.5
   GMP + H2O => Guanosine + Phosphate  (cytosol)
   Genes: COBRAProtein572 or COBRAProtein573

65. cytidylate kinase CMP (CYTK1), EC 2.7.4.14
   ATP + CMP <=> ADP + CDP  (cytosol)
   Genes: COBRAProtein154

66. ribonucleoside diphosphate reductase CDP (RNDR3), EC 1.17.4.1
   CDP + Reduced_thioredoxin => dCDP + H2O + Oxidized_thioredoxin  (cytosol)
   Genes: COBRAProtein496 and COBRAProtein497

67. dCMP deaminase (CMP) (DCMPDA2), EC 3.5.4.12
   CMP + H2O + H => Ammonium + UMP  (cytosol)
   Genes: COBRAProtein170

68. dihydroorotase (DHORTS), EC 3.5.2.3
   (S)-Dihydroorotate + H2O <=> N Carbamoyl L aspartate + H  (cytosol)
   Genes: COBRAProtein190

69. GTP diphosphokinase (GTPDPK), EC 2.7.6.5
   ATP + GTP => AMP + Guanosine 3 diphosphate 5 triphosphate + H  (cytosol)
   Genes: COBRAProtein292 or COBRAProtein251

70. guanosine 3'-diphosphate 5'-triphosphate 5'-phosphohydrolase (GTPDPDP), EC 3.6.1.40
   Guanosine 3 diphosphate 5 triphosphate + H2O => H + Phosphate + Guanosine 3',5'-bis(diphosphate)  (cytosol)
   Genes: COBRAProtein251

71. nucleoside diphosphate kinase ATPUDP (NDPK2), EC 2.7.4.6
   ATP + UDP <=> ADP + UTP  (cytosol)

72. CTP synthase NH3 (CTPS1), EC 6.3.4.2
   ATP + Ammonium + UTP => ADP + CTP + 2 H + Phosphate  (cytosol)
   Genes: COBRAProtein146

73. ribonucleoside triphosphate reductase CTP (RNTR3), EC 1.17.4.2
   CTP + Reduced_thioredoxin => dCTP + H2O + Oxidized_thioredoxin  (cytosol)
   Genes: COBRAProtein499 or COBRAProtein498

74. Nucleoside triphosphate pyrophosphorylase (dctp) (NTPP3), EC 3.6.1.19
   dCTP + H2O => dCMP + H + Diphosphate  (cytosol)
   Genes: COBRAProtein608 or COBRAProtein606 or COBRAProtein607

75. deoxycytidine kinase (DCK1), EC 2.7.1.74
   ATP + Deoxycytidine <=> ADP + dCMP + H  (cytosol)
   Genes: COBRAProtein39

76. dCMP deaminase (DCMPDA), EC 3.5.4.12
   dCMP + H2O => dUMP + Ammonia  (cytosol)
   Genes: COBRAProtein170

77. uridylate kinase dUMP (URIDK2), EC 2.7.4.9
   ATP + dUMP => ADP + dUDP  (cytosol)
   Genes: COBRAProtein564

78. 2'-Deoxyuridine 5'-monophosphate phosphohydrolase (NTD1), EC 3.1.3.5
   dUMP + H2O => Deoxyuridine + Phosphate  (cytosol)
   Genes: COBRAProtein572 or COBRAProtein573

79. deoxyuridine kinase ATPDeoxyuridine (DURIK1), EC 2.7.1.21
   ATP + Deoxyuridine => ADP + dUMP + H  (cytosol)
   Genes: COBRAProtein202

80. 2'-Deoxycytidine 5'-monophosphate phosphohydrolase (NTD3), EC 3.1.3.5
   dCMP + H2O => Deoxycytidine + Phosphate  (cytosol)
   Genes: COBRAProtein572 or COBRAProtein573

81. cytidine deaminase (CYTD2), EC 3.5.4.5
   Deoxycytidine + H2O + H => Deoxyuridine + Ammonium  (cytosol)
   Genes: COBRAProtein153

82. Nucleoside triphosphate pyrophosphorylase (ctp) (NTPP4), EC 3.6.1.19
   CTP + H2O => CMP + H + Diphosphate  (cytosol)
   Genes: COBRAProtein608 or COBRAProtein606 or COBRAProtein607

83. nucleoside-triphosphatase (CTP) (NTP5), EC 3.6.1.15
   CTP + H2O => CDP + H + Phosphate  (cytosol)
   Genes: COBRAProtein640

84. CTP synthase glutamine (CTPS2), EC 6.3.4.2
   ATP + L_Glutamine + H2O + UTP => ADP + CTP + L_Glutamate + 2 H + Phosphate  (cytosol)
   Genes: COBRAProtein146

85. ribonucleoside triphosphate reductase UTP (RNTR4), EC 1.17.4.2
   Reduced_thioredoxin + UTP => dUTP + H2O + Oxidized_thioredoxin  (cytosol)
   Genes: COBRAProtein499 or COBRAProtein498

86. dUTP diphosphatase (DUTPDP), EC 3.6.1.23
   dUTP + H2O => dUMP + H + Diphosphate  (cytosol)
   Genes: COBRAProtein204 or COBRAProtein205 or COBRAProtein206

87. Nucleoside triphosphate pyrophosphorylase (utp) (NTPP8), EC 3.6.1.19
   H2O + UTP => H + Diphosphate + UMP  (cytosol)
   Genes: COBRAProtein608 or COBRAProtein606 or COBRAProtein607

88. phosphoribosylformylglycinamidine synthase (PRFGS), EC 6.3.5.3
   ATP + N2 Formyl N1 5 phospho D ribosyl glycinamide + L_Glutamine + H2O => ADP + 2 Formamido N1 5 phospho D ribosyl acetamidine + L_Glutamate + 2 H + Phosphate  (cytosol)
   Genes: COBRAProtein464 and COBRAProtein465 and COBRAProtein466

89. phosphoribosylaminoimidazole synthetase (PRAIS), EC 6.3.3.1
   ATP + 2 Formamido N1 5 phospho D ribosyl acetamidine => ADP + 5 amino 1 5 phospho D ribosyl imidazole + H + Phosphate  (cytosol)
   Genes: COBRAProtein461

90. 5-amino-1-(5-phospho-D-ribosyl)imidazole:carbon-dioxide ligase (ADP-forming) (AIRC2), EC 6.3.4.18
   5 amino 1 5 phospho D ribosyl imidazole + ATP + Bicarbonate => 5-phosphoribosyl-5-carboxyaminoimidazole + ADP + 2 H + Phosphate  (cytosol)
   Genes: COBRAProtein60

91. 5-carboxyamino-1-(5-phospho-D-ribosyl)imidazole carboxymutase (AIRC3), EC 5.4.99.18
   5-phosphoribosyl-5-carboxyaminoimidazole => 5 amino 1 5 phospho D ribosyl imidazole 4 carboxylate  (cytosol)
   Genes: COBRAProtein61

92. phosphoribosylaminoimidazole carboxylase (AIRC), EC 4.1.1.21
   5 amino 1 5 phospho D ribosyl imidazole + CO2 <=> 5 amino 1 5 phospho D ribosyl imidazole 4 carboxylate + H  (cytosol)
   Genes: COBRAProtein61 and COBRAProtein60

93. phosphoribosylaminoimidazolesuccinocarboxamide synthase (PRASCS), EC 6.3.2.6
   5 amino 1 5 phospho D ribosyl imidazole 4 carboxylate + L_Aspartate + ATP <=> S 2 5 Amino 1 5 phospho D ribosyl imidazole 4 carboxamidosuccinate + ADP + H + Phosphate  (cytosol)
   Genes: COBRAProtein463

94. adenylosuccinate lyase (ADSL2), EC 4.3.2.2
   S 2 5 Amino 1 5 phospho D ribosyl imidazole 4 carboxamidosuccinate => 5 Amino 1 5 Phospho D ribosyl imidazole 4 carboxamide + Fumarate  (cytosol)
   Genes: COBRAProtein47

95. ribonucleoside diphosphate reductase ADP (RNDR1), EC 1.17.4.1
   ADP + Reduced_thioredoxin => dADP + H2O + Oxidized_thioredoxin  (cytosol)
   Genes: COBRAProtein496 and COBRAProtein497

96. ribonucleoside diphosphate reductase GDP (RNDR2), EC 1.17.4.1
   GDP + Reduced_thioredoxin => dGDP + H2O + Oxidized_thioredoxin  (cytosol)
   Genes: COBRAProtein496 and COBRAProtein497

97. ribonucleoside diphosphate reductase UDP (RNDR4), EC 1.17.4.1
   Reduced_thioredoxin + UDP => dUDP + H2O + Oxidized_thioredoxin  (cytosol)
   Genes: COBRAProtein496 and COBRAProtein497

98. ribonucleoside triphosphate reductase ATP (RNTR1), EC 1.17.4.2
   ATP + Reduced_thioredoxin => dATP + H2O + Oxidized_thioredoxin  (cytosol)
   Genes: COBRAProtein499 or COBRAProtein498

99. Nucleoside triphosphate pyrophosphorylase (datp) (NTPP5), EC 3.6.1.19
   dATP + H2O => dAMP + H + Diphosphate  (cytosol)
   Genes: COBRAProtein608 or COBRAProtein606 or COBRAProtein607

100. 2'-Deoxyadenosine 5'-monophosphate phosphohydrolase (NTD6), EC 3.1.3.5
   dAMP + H2O => Deoxyadenosine + Phosphate  (cytosol)
   Genes: COBRAProtein572 or COBRAProtein573

101. Deoxyadenosine deaminase (DADA), EC 3.5.4.4
   Deoxyadenosine + H2O + H => Deoxyinosine + Ammonium  (cytosol)
   Genes: COBRAProtein37

102. deoxyinosine kinase (DINSK), EC 2.7.1.76
   ATP + Deoxyinosine => ADP + dIMP  (cytosol)
   Genes: COBRAProtein155

103. 2'-Deoxyinosine-5'-triphosphate pyrophosphohydrolase (NTPP10), EC 3.6.1.19
   dITP + H2O <=> dIMP + Diphosphate  (cytosol)
   Genes: COBRAProtein582

104. deoxyadenosine kinase (DADNK), EC 2.7.1.76
   ATP + Deoxyadenosine => ADP + dAMP + H  (cytosol)
   Genes: COBRAProtein156 or COBRAProtein155

105. ribonucleoside triphosphate reductase GTP (RNTR2), EC 1.17.4.2
   GTP + Reduced_thioredoxin => dGTP + H2O + Oxidized_thioredoxin  (cytosol)
   Genes: COBRAProtein499 or COBRAProtein498

106. 5'-nucleotidase (AMP) (NTD7), EC 3.1.3.5
   AMP + H2O => Adenosine + Phosphate  (cytosol)
   Genes: COBRAProtein572 or COBRAProtein573

107. Adenosine deaminase (ADA), EC 3.5.4.4
   Adenosine + H2O + H => Inosine + Ammonium  (cytosol)
   Genes: COBRAProtein38 or COBRAProtein37

108. 5'-nucleotidase (CMP) (NTD4), EC 3.1.3.5
   CMP + H2O => Cytidine + Phosphate  (cytosol)
   Genes: COBRAProtein572 or COBRAProtein573

109. Nucleoside triphosphate pyrophosphorylase (xtp) (NTPP11), EC 3.6.1.19
   H2O + XTP => H + Diphosphate + Xanthosine 5 phosphate  (cytosol)
   Genes: COBRAProtein582

110. GTP hydrolase (NTP3), EC 3.6.1.15
   GTP + H2O => GDP + H + Phosphate  (cytosol)
   Genes: COBRAProtein599 or COBRAProtein600

111. Nucleoside triphosphate pyrophosphorylase (gtp) (NTPP2), EC 3.6.1.19
   GTP + H2O => GMP + H + Diphosphate  (cytosol)
   Genes: COBRAProtein608 or COBRAProtein606 or COBRAProtein607

112. Nucleoside triphosphate pyrophosphorylase (atp) (NTPP6), EC 3.6.1.19
   ATP + H2O => AMP + H + Diphosphate  (cytosol)
   Genes: COBRAProtein608 or COBRAProtein606 or COBRAProtein607

113. Nucleoside triphosphate pyrophosphorylase (itp) (NTPP9), EC 3.6.1.19
   H2O + ITP => H + IMP + Diphosphate  (cytosol)
   Genes: COBRAProtein608 or COBRAProtein606 or COBRAProtein607

114. nucleoside-triphosphatase (ITP) (NTP10), EC 3.6.1.15
   H2O + ITP => H + IDP + Phosphate  (cytosol)
   Genes: COBRAProtein640

115. nucleoside-triphosphatase (dITP) (NTP11), EC 3.6.1.15
   dITP + H2O => DIDP; 2'-deoxyinosine-5'-diphosphate(3-) + H + Phosphate  (cytosol)
   Genes: COBRAProtein640

116. orotidine-5'-phosphate decarboxylase (OMPDC), EC 4.1.1.23
   H + Orotidine 5 phosphate => CO2 + UMP  (cytosol)
   Genes: COBRAProtein656

117. deoxyguanosine kinase (DGNSK), EC 2.7.1.77
   ATP + Deoxyguanosine => ADP + dGMP + H  (cytosol)
   Genes: COBRAProtein155 or COBRAProtein156

118. 2'-Deoxyguanosine 5'-monophosphate phosphohydrolase (NTD8), EC 3.1.3.5
   dGMP + H2O => Deoxyguanosine + Phosphate  (cytosol)
   Genes: COBRAProtein572 or COBRAProtein573

Genes: COBRAProtein38, COBRAProtein37, COBRAProtein39, COBRAProtein42, COBRAProtein46, COBRAProtein47, COBRAProtein48, COBRAProtein60, COBRAProtein61, COBRAProtein121, COBRAProtein122, COBRAProtein146, COBRAProtein153, COBRAProtein154, COBRAProtein156, COBRAProtein155, COBRAProtein170, COBRAProtein188, COBRAProtein189, COBRAProtein187, COBRAProtein186, COBRAProtein190, COBRAProtein201, COBRAProtein202, COBRAProtein203, COBRAProtein204, COBRAProtein205, COBRAProtein206, COBRAProtein251, COBRAProtein254, COBRAProtein269, COBRAProtein284, COBRAProtein285, COBRAProtein292, COBRAProtein294, COBRAProtein293, COBRAProtein59, COBRAProtein330, COBRAProtein405, COBRAProtein456, COBRAProtein460, COBRAProtein461, COBRAProtein463, COBRAProtein464, COBRAProtein465, COBRAProtein466, COBRAProtein486, COBRAProtein488, COBRAProtein496, COBRAProtein497, COBRAProtein499, COBRAProtein498, COBRAProtein528, COBRAProtein562, COBRAProtein561, COBRAProtein564, COBRAProtein567, COBRAProtein572, COBRAProtein573, COBRAProtein582, COBRAProtein599, COBRAProtein600, COBRAProtein608, COBRAProtein606, COBRAProtein607, COBRAProtein640, COBRAProtein643, COBRAProtein656